araR regulon
Bacillus subtilis 168, SubtiWiki

transcriptional repressor (GntR family, LacI family)

Regulator gene: transcriptional repressor of the ara regulon (LacI family)
Function: regulation of arabinose utilization
Locus: BSU_33970

Repressed targets (13):
- araE (BSU_33960), L-arabinose permease
- araR (BSU_33970), transcriptional repressor (GntR family, LacI family)
Operon araA-araB-araD-araL-araM-araN-araP-araQ-abfA
  - araA (BSU_28800), L-arabinose isomerase
  - araB (BSU_28790), L-ribulokinase
  - araD (BSU_28780), L-ribulose-phosphate 4-epimerase
  - araL (BSU_28770), sugar phosphate phosphatase
  - araM (BSU_28760), glycerol-1-phosphate dehydrogenase
  - araN (BSU_28750), α-1,5-arabinooligosaccharide ABC transporter (sugar-binding protein)
  - araP (BSU_28740), -1,5-arabinooligosaccharide ABC transporter (integral membrane protein)
  - araQ (BSU_28730), -1,5-arabinooligosaccharide ABC transporter (integral membrane protein)
  - abfA (BSU_28720), alpha-L-arabinofuranosidase
- abnA (BSU_28810), endo-1,5-alpha-L-arabinosidase
- abf2 (BSU_28510), alpha-L-arabinofuranosidase
